Possible Homo sapiens genes, matched automatically to the figure's text: EPHX1, CLDN10, IGKV2-18, IGLV3-10, KRT20, IGKV2D-18, KRT73, OGT, EOGT, POMGNT1, POMGNT2

Caption: The effect of N-GlcNAc2 on protein secondary structure(A) Amino acid sequence of amino-Im7 shows helices I–IV and 7 glycosylation sites.(B) On the left is the structure of chitobiose-ASN, and on the right is the Band diagram of Im7, showing positions 29 and 59 that mutate to cysteine, thus enabling a linking strategy for the introduction of glycosyl ASN. The native Im7 residues on each selected glycosylation are also shown in the space fill plot (black).(C) On the left is the chemical structure and sequence of glycopeptide, and on the right is the hexosamine biosynthetic pathway and O-GlcNAc glycosylation
Paper: Effect of glycosylation on protein folding: From biological roles to chemical protein synthesis. Chunchun Hao, et al. iScience. 2025 Jun 20;28(6). PMC12152670, F9
Pathway figure: Effect of N-GlcNAc2 on protein secondary structure(A) Amino acid sequence of amino-Im7 shows helices I–IV and 7 glycosylation sites
